XB-ART-55565: Leukemia inhibitory factor signaling in Xenopus embryo: Insights from gain of function analysis and dominant negative mutant of the receptor. PMID:30578761
Organism: Xenopus laevis
Type: Gene Ontology causal activity model

Activities:
1. activity of lif.L [over expression analysis: PMID 30578761]
   is causally upstream of or within, positive effect (+) BMP signaling pathway [over expression analysis: PMID 30578761]
2. activity of lifr.L [mutant phenotype: PMID 30578761]
   is causally upstream of or within kidney development [mutant phenotype: PMID 30578761]
3. activity of lif.L [mutant phenotype: PMID 30578761]
   is causally upstream of or within anterior head development [mutant phenotype: PMID 30578761]

Gene products: lif.L, lifr.L